HDAC8
Organism: Homo sapiens

Complexes listed under this subunit:
- HDAC8 x2 [PDB; PDB:7jvv, PDB:1t64, PDB:5ths, PDB:5d1d, PDB:3f0r, PDB:4qa5, PDB:4qa0, PDB:5thu]